# CAZyme families acting on agarose

Family to substrate map curated by dbCAN from CAZy.

GH117: agarobiose exo-a-1,3-anhydro-L-galactosidase (EC 3.2.1.-); acts on agarobiose
CBM101: agarose binding property of a module associated with a GH86 in Wenyingzhuangia fucanilytica
GH117: beta-D-galactofuranosidase (EC 3.2.1.146); acts on neoagarose (marine algae)
GH117: alpha-neoagaro-oligosaccharide hydrolase (EC 3.2.1.159); acts on neoagarose (marine algae)
GH118: beta-agarase (EC 3.2.1.81); acts on agarose (marine algae)
GH16: beta-agarase (EC 3.2.1.81)
GH50: beta-agarase (EC 3.2.1.81); acts on porphyran, agarose
GH86: beta-agarase (EC 3.2.1.81); acts on porphyran, agarose
GH96: agarose endo-a-1,3-anhydro-L-galactosidase (EC 3.2.1.158)
GH86: beta-porphyranase (EC 3.2.1.178); acts on porphyran